# LMBRD1 deficiency
KEGG variant 55788v1, Homo sapiens
Type: Loss of function
Gene: LMBRD1  lysosomal cobalamin transport escort protein LMBD1 isoform 1

## Variations
  mutations; OmimVar: 612625

## Networks
  Cobalamin transport and metabolism (nt06538)

## Diseases
  Methylmalonic aciduria and homocystinuria (H02221)

## References
  Rutsch F et al. Identification of a putative lysosomal cobalamin exporter altered in the cblF defect of vitamin B12 metabolism. Nat Genet 41:234-9 (2009) PMID:19136951
